Organism: Homo sapiens
Source: Surfaceome, subclasses

Members (17):
1. DDR1, DDR2, FLT1, FLT4, KDR, LTK, MET, MST1R, MUSK, PTK7, RET, ROR1, ROR2, ROS1, RYK, TEK, TIE1

Category: Kinase;Other